EC 5.1.3.11: cellobiose epimerase

Class: Isomerases (EC 5.-.-.-) > Racemases and epimerases (EC 5.1.-.-) > Acting on carbohydrates and derivatives (EC 5.1.3.-)
Reaction catalysed:
- D-cellobiose = beta-D-glucosyl-(1->4)-D-mannopyranose
Rhea reactions: D-cellobiose = beta-D-glucosyl-(1->4)-D-mannopyranose (RHEA:23384)
Comments:
- The enzyme catalyzes the interconversion between D-glucose and D-mannose residues at the reducing end of beta-1,4-linked disaccharides by epimerizing the hydroxyl group at the C-2 position of the glucose moiety.

Swiss-Prot proteins (6 in 6 organisms):
- Bacteroides fragilis (strain ATCC 25285 / DSM 2151 / CCUG 4856 / JCM 11019 / LMG 10263 / NCTC 9343 / Onslow / VPI 2553 / EN-2): bfce (Q5LH66)
- Dictyoglomus turgidum (strain DSM 6724 / Z-1310): Dtur_0652 (B8DZK4)
- Eubacterium cellulosolvens: ce13 (B3XZI5)
- Hominimerdicola alba (Ruminococcus albus): ce-ne1 (P0DKY4)
- Hominimerdicola alba (strain ATCC 27210 / DSM 20455 / JCM 14654 / NCDO 2250 / 7) (Ruminococcus albus): Rumal_0019 (E6UB41)
- Rhodothermus marinus (Rhodothermus obamensis): ce (F8WRK9)
